Ortholog: solute carrier family 38 (sodium-coupled neutral amino acid transporter), member 10
KEGG ortholog K14996
Symbol: SLC38A10

Functional classification:
KEGG Orthology (KO) > Brite Hierarchies > Protein families: signaling and cellular processes > Transporters
Transporters > Solute carrier family (SLC) > SLC38: System A and System N sodium-coupled neutral amino acid transporter

Genes in model organisms:
Homo sapiens (human): SLC38A10
Mus musculus (house mouse): Slc38a10
Drosophila melanogaster (fruit fly): CG30394
Caenorhabditis elegans (nematode): Y51F10.4
Rattus norvegicus (rat): Slc38a10
Danio rerio (zebrafish): slc38a10

Cross-references:
TC: 2.A.18.6

References:
Schioth HB et al. Evolutionary origin of amino acid transporter families SLC32, SLC36 and SLC38 and physiological, pathological and therapeutic aspects. Mol Aspects Med 34:571-85 (2013) doi:10.1016/j.mam.2012.07.012
